Phosphonates-binding periplasmic protein (phnD, PA3383)

Organism: Pseudomonas aeruginosa PAO1
General function: alkylphosphonate transport
Specific function: Phosphonate binding protein that is part of the phosphonate uptake system. Exhibits high affinity for 2-aminoethylphosphonate, and somewhat less affinity to ethylphosphonate, methylphosphonate, phosphonoacetate and phenylphosphonate.

Gene Ontology
Function: alkylphosphonate transmembrane transporter activity; alkylphosphonate transport; ATP-binding cassette (ABC) transporter complex; periplasmic space